Motor Cortex Stimulation Reversed Hypernociception, Increased Serotonin in Raphe Neurons, and Caused Inhibition of Spinal Astrocytes in a Parkinson’s Disease Rat Model
Motor Cortex Stimulation Reversed Hypernociception, Increased Serotonin in Raphe Neurons, and Caused Inhibition of Spinal Astrocytes in a Parkinson’s Disease Rat Model. Ana Carolina P. Campos, et al. Cells. 2021 May;10(5):1158. PMC8150310, F5

Representative scheme descending analgesic control in an experimental Parkinson’s disease (ePD) model comparing animals treated with motor cortex stimulation (MCS) or sham. The striatal 6-OHDA, beyond the progressive dopaminergic loss in the nigrostriatal pathway, decreased the serotonin immunoreactivity in the nucleus raphe magnus (NRM). This serotonergic nucleus projects to the dorsal horn of the spinal cord (DHSC) to control the ascendant nociceptive inputs. However, probably due to loss of serotonergic efferences in the spinal cord, the ePD induced an increase in neuronal activation, and increased immunoreactivity of astrocytes and microglial hyperplasia and hypertrophy in the DHSC, a phenomenon responsible for the maintenance of hypernociception pain. The MCS was able, not only to restore, but also increase the serotonin immunoreactivity in the NRM, without change in dopamine loss induced by ePD. In addition, the MCS decreased the neuronal activation pattern and the immunoreactivity of astrocytes in the DHSC, without interfering with the ePD-induced microglial hyperplasia and hypertrophy. Taken together, we suggest that MCS-induced analgesia is partially due to restoration of the descending serotonergic pathway resulting in the increase in spinal serotonin release, with consequent inhibition of the hyperactivation of spinal neurons and astrocytes in hemiparkinsonian rats. Different monoamines, such as dopamine and noradrenaline, play an important role in pain control and may be also related to the MCS-induced analgesia in ePD rats.
